2-methylbutanoyl-CoA + ethanol = ethyl 2-methylbutanoate + CoA
Rhea reaction RHEA:65472

Left side:
- 2-methylbutanoyl-CoA [2-methylbutanoyl-CoA(4−)]: CHEBI:57336; formula C26H40N7O17P3S, charge -4; SMILES CCC(C)C(=O)SCCNC(=O)CCNC(=O)[C@H](O)C(C)(C)COP(=O)([O-])OP(=O)([O-])OC[C@H]1O[C@@H](n2cnc3c(N)ncnc32)[C@H](O)[C@@H]1OP(=O)([O-])[O-]
- ethanol: CHEBI:16236; formula C2H6O, charge 0; SMILES CCO
Right side:
- ethyl 2-methylbutanoate [ethyl 2-methylbutyrate]: CHEBI:88452; formula C7H14O2, charge 0; SMILES CCOC(=O)C(C)CC
- CoA [coenzyme A(4−)]: CHEBI:57287; formula C21H32N7O16P3S, charge -4; SMILES CC(C)(COP(=O)([O-])OP(=O)([O-])OC[C@H]1O[C@@H](n2cnc3c(N)ncnc32)[C@H](O)[C@@H]1OP(=O)([O-])[O-])[C@@H](O)C(=O)NCCC(=O)NCCS
Reaction SMILES (left to right): CCC(C)C(=O)SCCNC(=O)CCNC(=O)[C@H](O)C(C)(C)COP(=O)([O-])OP(=O)([O-])OC[C@H]1O[C@@H](N2C=NC3=C2N=CN=C3N)[C@H](O)[C@@H]1OP(=O)([O-])[O-].CCO>>CCOC(=O)C(C)CC.CC(C)(COP(=O)([O-])OP(=O)([O-])OC[C@H]1O[C@@H](N2C=NC3=C2N=CN=C3N)[C@H](O)[C@@H]1OP(=O)([O-])[O-])[C@@H](O)C(=O)NCCC(=O)NCCS
Status: approved, chemically balanced.

Literature: PMID:19691320
